Automatic matches of the figure's words to Homo sapiens gene names (unchecked): EIF2A, CDK6, CDK4, CDK2, SUV39H1, DHFR, PCNA, ATF6

Caption: The proposed mechanism of action of glycyrrhetinic acid (GA)-induced G1-phase arrest in non-small cell lung cancer (NSCLC) cells. The G1/S cell cycle checkpoint controls the passage of eukaryotic cells from the first phase (G1) into the DNA synthesis phase (S). Two cell cycle kinases, CDK4/6-cyclin-D and CDK2-cyclin-E, and the transcription complex that includes retinoblastoma (Rb) and E2F are pivotal in controlling this checkpoint. During G1 phase, the Rb-HDAC repressor complex binds to the E2F-DP-1 transcription factors, inhibiting downstream transcription. Phosphorylation of Rb by CDK4/6 and CDK2 dissociates the Rb-repressor complex, permitting transcription of S-phase genes encoding for proteins that amplify the G1- to S-phase switch, and are required for DNA replication. Many different stimuli exert checkpoint control including endoplasmic reticulum (ER) stress, TGFβ, DNA damage, contact inhibition, replicative senescence and growth factor withdrawal. ER stress is induced by members of the INK4 (p16, p18) and Kip/Cip (p21, p27) families of cell cycle kinase inhibitors. The accumulation of unfolded proteins in the ER triggers the unfolded protein response (UPR), which is a stress signaling pathway. The UPR coordinates the induction of ER chaperones, decreases protein synthesis, and causes growth arrest in G1 phase of the cell cycle.
Paper: Glycyrrhetinic acid induces G1-phase cell cycle arrest in human non-small cell lung cancer cells through endoplasmic reticulum stress pathway. JIE ZHU, et al. Int J Oncol. 2015 Mar;46(3):981-988. PMC4324580, F5
Pathway figure: Proposed mechanism of action of glycyrrhetinic acid (GA)-induced G1-phase arrest in non-small cell lung cancer (NSCLC) cells
